Reaction: ATP + Coenzyme A + trans-2-Methyl-5-isopropylhexa-2,5-dienoic acid <-> Phosphate + AMP + trans-2-Methyl-5-isopropylhexa-2,5-dienoyl-CoA (SABIO-RK)